SdhR regulon
Burkholderia xenovorans LB400, RegPrecise 3

Biological process: Tricarboxylic acid cycle
Regulator family: GntR/Others
Regulator locus tag: Bxe_B2896
Regulog: SdhR - Burkholderia
Regulator type: Transcription factor
Size: 12 genes in 5 operons
Method: comparative genomics reconstruction; positions are relative to the first gene's start codon

Regulated operons:
- acnB. Site: CGACGACTCTTATATAAGACATAAGA at -137 (score 5.6). Genes: acnB (Bxe_B1533): Aconitate hydratase 2 (EC 4.2.1.3).
- icd2. Site: CGTCAGGTCATCTATAAGACATCTGT at -261 (score 5.1). Genes: icd2 (Bxe_B0532): Isocitrate dehydrogenase [NADP] (EC 1.1.1.42); Monomeric isocitrate dehydrogenase [NADP] (EC 1.1.1.42).
- icd. Site: CTCGTTGTCTTATATAAGATATAAGA at -217 (score 5.9). Genes: icd (Bxe_A0797): Isocitrate dehydrogenase [NADP] (EC 1.1.1.42).
- sdhR-sdhC-sdhD-sdhA-sdhB-COG2938-gltA. Site: TCTTATGTCTTATATAAGACATAACT at -78 (score 7.6). Genes: sdhR (Bxe_B2896): Transcriptional regulator of TCA cycle, GntR family; sdhC (Bxe_B2895): Succinate dehydrogenase cytochrome b-556 subunit; sdhD (Bxe_B2894): Succinate dehydrogenase hydrophobic membrane anchor protein; sdhA (Bxe_B2893): Succinate dehydrogenase flavoprotein subunit (EC 1.3.99.1); sdhB (Bxe_B2892): Succinate dehydrogenase iron-sulfur protein (EC 1.3.99.1); COG2938 (Bxe_B2891): succinate dehydrogenase iron-sulfur subunit; gltA (Bxe_B2890): Citrate synthase (si) (EC 2.3.3.1).
- Bxe_B2897-mdh. Site: AGTTATGTCTTATATAAGACATAAGA at -62 (score 7.6). Genes: Bxe_B2897: hypothetical protein; mdh (Bxe_B2898): Malate dehydrogenase (EC 1.1.1.37).
